tRNA-uridine 2-thiolation (thermophilic bacteria)

Organisms with evidence: Thermus thermophilus, Homo sapiens, Escherichia coli str. K-12 substr. MG1655, Bacillus subtilis subsp. subtilis str. 168
Source: MetaCyc
The source copy stores no step order; order and directions below are inferred from shared metabolites.

Identifier: PWY-7904
Pathway class: Nucleic Acid Processing
Expected taxonomic range: Archaea; Bacteria

Reactions in order:
1. ATP + a thiocarboxylated [TtuB sulfur-carrier protein] + a 5-methyluracil54 in tRNA + H2O => AMP + diphosphate + a TtuB sulfur-carrier protein + a 5-methyl-2-thiouracil54 in tRNA + 2 H+ (EC 2.8.1.15; RXN-18457)
   enzyme: tRNA-5-methyluridine54 2-sulfurtransferase [Thermus thermophilus], encoded by ttuA (TT_C0106)
   follows step 3
2. a TtuB sulfur-carrier protein + ATP + H+ => a carboxyadenylated [TtuB sulfur-carrier protein] + diphosphate (EC 2.7.7.M15; RXN-18455)
   enzyme: [sulfur carrier protein TtuB] adenylyltransferase [Thermus thermophilus], encoded by ttuC (B6ZH72); cofactors: Zn2+
3. a carboxyadenylated [TtuB sulfur-carrier protein] + a [TtuD protein]-S-sulfanyl-L-cysteine + a reduced unknown electron carrier => a thiocarboxylated [TtuB sulfur-carrier protein] + a [TtuD protein]-L-cysteine + AMP + an oxidized unknown electron carrier + H+ (EC 2.8.1.M3; RXN-18456)
   enzyme: TtuD:TtuB sulfurtransferase [Thermus thermophilus], encoded by ttuB (TT_C0105)
   follows step 4
4. an [L-cysteine desulfurase]-S-sulfanyl-L-cysteine + a [TtuD protein]-L-cysteine => an [L-cysteine desulfurase]-L-cysteine + a [TtuD protein]-S-sulfanyl-L-cysteine (EC 2.8.1.M4; RXN-18770)
   enzyme: IscS:TtuD sulfurtransferase [Thermus thermophilus], encoded by ttuD (TT_C0666); cofactors: pyridoxal 5'-phosphate
   follows step 5
5. L-cysteine + an [L-cysteine desulfurase]-L-cysteine => L-alanine + an [L-cysteine desulfurase]-S-sulfanyl-L-cysteine (EC 2.8.1.7; RXN0-308)
   enzyme: cysteine desulfurase [Homo sapiens], encoded by NFS1 (HUSSY-08)
   enzyme: cysteine desulfurase [Thermus thermophilus], encoded by iscS (Q72LH2); cofactors: pyridoxal 5'-phosphate
   enzyme: L-cysteine:[protein cysteine] sulfurtransferase [Escherichia coli], encoded by iscS (b2530); cofactors: pyridoxal 5'-phosphate; located in cytosol
   enzyme: cysteine desulfurase [Bacillus subtilis], encoded by iscS (BSU29590)

Genes (6): ttuA, ttuC, ttuB, ttuD, NFS1, iscS
